valine dehydrogenase (NAD(+))
Rhea reaction RHEA:30763

Enzyme classification: EC 1.4.1.23, valine dehydrogenase (NAD(+))
Equation: L-valine + NAD(+) + H2O = 3-methyl-2-oxobutanoate + NH4(+) + NADH + H(+)
Left side:
- L-valine [L-valine zwitterion]: CHEBI:57762; formula C5H11NO2, charge 0; SMILES CC(C)[C@H]([NH3+])C(=O)[O-]
- NAD(+) [NAD(1−)]: CHEBI:57540; formula C21H26N7O14P2, charge -1; SMILES NC(=O)c1ccc[n+]([C@@H]2O[C@H](COP(=O)([O-])OP(=O)([O-])OC[C@H]3O[C@@H](n4cnc5c(N)ncnc54)[C@H](O)[C@@H]3O)[C@@H](O)[C@H]2O)c1
- H2O [water]: CHEBI:15377; formula H2O, charge 0; SMILES O
Right side:
- 3-methyl-2-oxobutanoate: CHEBI:11851; formula C5H7O3, charge -1; SMILES CC(C)C(=O)C(=O)[O-]
- NH4(+) [ammonium]: CHEBI:28938; formula H4N, charge 1; SMILES [NH4+]
- NADH [NADH(2−)]: CHEBI:57945; formula C21H27N7O14P2, charge -2; SMILES NC(=O)C1=CN([C@@H]2O[C@H](COP(=O)([O-])OP(=O)([O-])OC[C@H]3O[C@@H](n4cnc5c(N)ncnc54)[C@H](O)[C@@H]3O)[C@@H](O)[C@H]2O)C=CC1
- H(+) [hydron]: CHEBI:15378; formula H, charge 1; SMILES [H+]
Reaction SMILES (left to right): CC(C)[C@H]([NH3+])C(=O)[O-].NC(=O)C1=CC=C[N+]([C@@H]2O[C@H](COP(=O)([O-])OP(=O)([O-])OC[C@H]3O[C@@H](N4C=NC5=C4N=CN=C5N)[C@H](O)[C@@H]3O)[C@@H](O)[C@H]2O)=C1.[H]O[H]>>CC(C)C(=O)C(=O)[O-].[H][N+]([H])([H])[H].NC(=O)C1=CN([C@@H]2O[C@H](COP(=O)([O-])OP(=O)([O-])OC[C@H]3O[C@@H](N4C=NC5=C4N=CN=C5N)[C@H](O)[C@@H]3O)[C@@H](O)[C@H]2O)C=CC1.[H+]
Status: approved, chemically balanced.
Gene Ontology function: GO:0043837 L-valine dehydrogenase (NAD+) activity
Cross-references: KEGG R01434; MetaCyc RXN-13184
Specific form of: an L-alpha-amino acid + NAD(+) + H2O = a 2-oxocarboxylate + NH4(+) + NADH + H(+) (RHEA:10396)

Enzymes curated in Swiss-Prot (5 proteins, 5 organisms):
- Streptomyces albus (strain ATCC 21838 / DSM 41398 / FERM P-419 / JCM 4703 / NBRC 107858): vdh, Valine dehydrogenase (O69056; experimental; PMID:10612726)
- Streptomyces coelicolor (strain ATCC BAA-471 / A3(2) / M145): vdh, Valine dehydrogenase (Q06539; experimental; PMID:2324704)
- Streptomyces ambofaciens: vdh, Valine dehydrogenase (P42709; by similarity)
- Streptomyces fradiae (Streptomyces roseoflavus): vdh, Valine dehydrogenase (P40176; by similarity)
- Streptomyces virginiae (Streptomyces cinnamonensis): vdh, Valine dehydrogenase (Q53872; by similarity)

Literature: PMID:3182727, PMID:2803248, PMID:2324704
